Events in order:
1. Molecular initiating event: Increase, Reactive oxygen species [cellular level]
2. Key event: Increase, Oxidative Stress [molecular level]
3. Key event: Increase, Protein oxidation [molecular level]
4. Key event: Decrease, Coupling of oxidative phosphorylation [cellular level]
5. Key event: Decrease, Adenosine triphosphate pool [cellular level]
6. Key event: Decrease, Cell proliferation [cellular level]
7. Adverse outcome: Decrease, Growth [individual level]

Causal links:
- Increase, Reactive oxygen species leads to Increase, Oxidative Stress (adjacent, evidence high, quantitative understanding moderate)
- Increase, Oxidative Stress leads to Increase, Protein oxidation (adjacent, evidence high, quantitative understanding moderate)
- Increase, Protein oxidation leads to Decrease, Coupling of oxidative phosphorylation (adjacent, evidence moderate, quantitative understanding low)
- Decrease, Coupling of oxidative phosphorylation leads to Decrease, Adenosine triphosphate pool (adjacent, evidence high, quantitative understanding high)
- Decrease, Adenosine triphosphate pool leads to Decrease, Cell proliferation (adjacent, evidence high, quantitative understanding moderate)
- Decrease, Cell proliferation leads to Decrease, Growth (adjacent, evidence high, quantitative understanding moderate)

Prototypical stressors: Hydrogen peroxide (CAS 7722-84-1); Heavy metals (cadmium, lead, copper, iron, nickel); Ionizing Radiation; Ultraviolet B radiation

Taxa (evidence): humans (moderate), mammals (moderate), fish (moderate), crustaceans (moderate), green algae (moderate)
Life stages: All life stages (moderate)
Sex: Unspecific (moderate)

Name: Increase in reactive oxygen species leading to growth inhibition via protein oxidation and decreased cell proliferation
Adverse outcome pathway 332, AOP-Wiki. Short name: ROS leading to growth inhibition via protein oxidation and decreased cell proliferation
OECD status: Under Development

Abstract:
This adverse outcome pathway (AOP 332) describes a linear route by which increased reactive oxygen species (ROS) can lead to decreased organismal growth through oxidative stress-mediated protein oxidation and subsequent impairment of mitochondrial bioenergetics. Increased ROS is treated operationally as the molecular initiating event because it represents the earliest common measurable redox perturbation shared by diverse chemical and non-chemical stressors in the broader ROS-growth AOP network. Increased ROS leads to oxidative stress, which promotes oxidative modification of proteins. Oxidized proteins may lose catalytic, structural, transport, or regulatory function; they may also misfold, aggregate, or become targeted for degradation. When proteins required for mitochondrial electron transport, ATP synthase function, metabolite transport, or maintenance of mitochondrial membrane potential are oxidatively modified, coupling of oxidative phosphorylation (OXPHOS) can decrease. Reduced OXPHOS coupling decreases the cellular ATP pool, impairs ATP-dependent cell proliferation, and ultimately reduces growth.
AOP 332 reuses and connects established AOP-Wiki components from two major AOP contexts. The upstream ROS/oxidative stress module is associated with AOP 478, in which deposition of energy leads to oxidative stress through free radical generation and oxidative molecular damage (AOP-Wiki, 2026a). AOP 478 provides an AOP-Wiki precedent for oxidative stress as a conserved KE downstream of radical-generating stressors and for protein damage as an oxidative stress consequence. The downstream bioenergetic and growth module is directly associated with AOP 263, which causally links decreased coupling of OXPHOS to growth inhibition through ATP depletion and decreased cell proliferation (AOP-Wiki, 2026b; OECD, 2022; Song and Villeneuve, 2021). Thus, AOP 332 links an oxidative protein damage module to an OECD-endorsed OXPHOS-to-growth module. The AOP is relevant to environmental and human health contexts because ROS generation, protein oxidation, mitochondrial ATP production, cell proliferation, and organismal growth are broadly conserved in aerobic eukaryotes. Empirical support comes from studies in algae, fish, mollusks, mammalian systems, and human cells exposed to metals, hydrogen peroxide, hypoxia-reoxygenation, salinity or temperature stress, endogenous aging, and other oxidative stressors. This AOP can support mechanistic interpretation of oxidative stress-mediated growth impairment, assay selection, chemical prioritization, IATA development, and future quantitative AOP approaches for mitochondrial and oxidative stress-related toxicity.
Acknowledgement
This project was funded by the Research Council of Norway (RCN), grant no. RCN-315929 “EXPECT: In silico and experimental screening platform for characterizing environmental impact of industry development in the Arctic” (https://www.niva.no/en/projects/expect), the European Partnership for the Assessment of Risks from Chemicals (PARC) through European Union’s Horizon Europe research and innovation programme (Grant Agreement No 101057014, and supported by the NIVA Computational Toxicology Program, NCTP (https://www.niva.no/en/featured-pages/nctp, grant. No. RCN-342628).
AI disclosure
Artificial intelligence (AI) tools were used to support literature prioritization, review and AOP-Wiki page preparation in this work. AOP-helpFinder was used for automated literature mining, and ChatGPT (OpenAI) was used as an auxiliary tool for title and abstract screening, extraction of study metadata, and identification of potential weight-of-evidence indicators. AI-assisted outputs were used only to organize and prioritize information and were verified against the original sources by the authors before inclusion. Additional AI assistance was used for formatting, copy-editing, citation cross-checking, and harmonization of the AOP-Wiki pages. All scientific interpretations, weight-of-evidence judgments, final wording, and conclusions were determined and approved by the authors, who take full responsibility for the content and integrity of the work.

Background:
ROS are continuously formed during aerobic metabolism and can also be generated in response to environmental stressors. At controlled levels, ROS participate in redox signaling, whereas excessive ROS can disturb redox homeostasis and initiate oxidative stress (Schieber and Chandel, 2014; Sies et al., 2017). Proteins are major targets of oxidative attack because many amino acid side chains and prosthetic groups are susceptible to oxidation, carbonylation, thiol oxidation, nitration, or other oxidative modifications. Protein oxidation can alter enzyme activity, protein-protein interactions, protein folding, stability, and degradation, and it is widely used as a marker of severe oxidative damage and cellular dysfunction (Dalle-Donne et al., 2006).
AOP 332 was developed to represent the protein oxidation-driven linear route within the broader ROS-growth AOP network. This route was selected because oxidative stress can directly modify proteins, including mitochondrial proteins involved in electron transport, OXPHOS coupling, ATP synthesis, metabolite transport, and maintenance of mitochondrial integrity. Oxidation of mitochondrial proteins can impair the efficiency of electron transfer and proton motive force utilization, thereby providing a mechanistically coherent bridge from oxidative stress to decreased coupling of OXPHOS (Murphy, 2009; Nicholls and Ferguson, 2013; Sokolov et al., 2019). The downstream sequence from decreased coupling of OXPHOS to decreased ATP pool, decreased cell proliferation, and decreased growth is represented in AOP 263 and provides the growth-relevant terminal module for AOP 332 (AOP-Wiki, 2026b; OECD, 2022; Song and Villeneuve, 2021).

Development strategy:
AOP 332 was developed using the principles described in OECD AOP guidance, including modular description of KEs and KERs, reuse of existing AOP-Wiki content where appropriate, evidence evaluation using biological plausibility, empirical support, essentiality, and quantitative understanding, and clear description of the biological domain of applicability (OECD, 2018, 2021). The objective was to assemble a focused linear pathway from reusable AOP-Wiki elements rather than to create an isolated de novo pathway. This is important because AOP 332 is one branch of the broader ROS-growth AOP network and because its downstream KEs and KERs overlap with the well-developed mitochondrial bioenergetics AOP 263.
Reuse of existing AOP-Wiki content was considered at the beginning of development. AOP 478 was reviewed because it provides an AOP-Wiki context for oxidative stress downstream of free radical generation and because it recognizes oxidative molecular damage, including protein damage, as a relevant consequence of oxidative stress. The KE increase in oxidative stress (Event 1392) and the conceptual linkage between radical generation, oxidative stress, and protein modification were therefore aligned with the AOP 478 context. AOP 263 was used as the primary source for the downstream module beginning with decreased coupling of OXPHOS (Event 1446), followed by decreased ATP pool (Event 1771), decreased cell proliferation (Event 1821), and decreased growth (Event 1521). The KERs decreased coupling of OXPHOS leading to decreased ATP pool, decreased ATP pool leading to decreased cell proliferation, and decreased cell proliferation leading to decreased growth were retained in the same causal order as AOP 263, supporting modular reuse and consistency with an OECD-endorsed pathway.
The literature review and evidence assembly process followed an AI-human hybrid workflow. First, event-specific search terms were developed for the KEs in AOP 332, including reactive oxygen species, oxidative stress, protein oxidation, protein carbonylation, oxidized proteins, mitochondrial protein oxidation, OXPHOS coupling, mitochondrial respiration, mitochondrial membrane potential, ATP depletion, cell proliferation, and growth. Synonyms, assay terms, representative stressors, taxa, and species names were also included. These terms were used in AOP-helpFinder to search PubMed for co-occurrence patterns between key events and mechanistic concepts, following text-mining approaches developed for AOP literature support (Carvaillo et al., 2019; Jornod et al., 2022). Exported records containing PMIDs, titles, abstracts, and matched terms were subjected to overlap analysis to remove redundant records and filter weakly relevant taxa- or endpoint-unrelated literature.
In the second phase, titles and abstracts from AOP-helpFinder and targeted manual searches were pre-screened using ChatGPT (GPT-4, OpenAI, San Francisco, CA, USA) as an auxiliary prioritization tool. The LLM was used to extract study metadata, including stressor, species, biological system, dose or concentration, and exposure duration; to identify evidence type, including biological plausibility, empirical support, and essentiality; and to flag weight-of-evidence indicators such as dose-response concordance, temporal concordance, incidence concordance, and intervention or rescue evidence. Studies were classified as high, medium, or low relevance. High-relevance studies were retrieved for full-text review, medium-relevance studies were reserved as supporting evidence, and low-relevance studies were documented as low priority or excluded. For full texts, LLM-assisted review was used only to organize candidate information; all outputs were verified against the original articles by human experts.
The final phase consisted of manual expert curation and weight-of-evidence evaluation. Experts verified relevance and interpretation of selected studies, extracted data into KER evidence tables, and evaluated biological plausibility, empirical support, essentiality, quantitative understanding, inconsistencies, and modulating factors. Targeted searches were also performed to fill evidence gaps for protein oxidation and mitochondrial dysfunction. Studies were prioritized when they measured two or more KEs in the same system, reported exposure duration and dose or concentration, or provided evidence relevant to concordance across the pathway. Mechanistic reviews and OECD reports were used to support well-established biological plausibility, whereas primary experimental studies were prioritized for empirical support (Dalle-Donne et al., 2006; Canesi et al., 2010; Almaida-Pagán et al., 2014; Sokolov et al., 2019; Song and Villeneuve, 2021; OECD, 2022).

Regulatory relevance (Decrease, Growth):
Growth is a regulatory relevant chronic toxicity endpoint for almost all organisms. Multiple OECD test guidelines have included growth either as a main endpoint of concern, or as an additional endpoint to be considered in the toxicity assessments. Relevant test guidelines include, but not only limited to:
-Test No. 201: Freshwater Alga and Cyanobacteria, Growth Inhibition Test
-Test No. 208: Terrestrial Plant Test: Seedling Emergence and Seedling Growth Test
-Test No. 211: Daphnia magna Reproduction Test
-Test No. 212: Fish, Short-term Toxicity Test on Embryo and Sac-Fry Stages
-Test No. 215: Fish, Juvenile Growth Test
-Test No. 221: Lemna sp. Growth Inhibition Test
-Test No. 228: Determination of Developmental Toxicity to Dipteran Dung Flies (Scathophaga stercoraria L. (Scathophagidae), Musca autumnalis De Geer (Muscidae))
-Test No. 241: The Larval Amphibian Growth and Development Assay (LAGDA)
-Test No. 407: Repeated Dose 28-day Oral Toxicity Study in Rodents
-Test No. 408: Repeated Dose 90-Day Oral Toxicity Study in Rodents
-Test No. 416: Two-Generation Reproduction Toxicity
-Test No. 422: Combined Repeated Dose Toxicity Study with the Reproduction/Developmental Toxicity Screening Test
-Test No. 443: Extended One-Generation Reproductive Toxicity Study
-Test No. 453: Combined Chronic Toxicity/Carcinogenicity Studies

Overall assessment:
The overall weight of evidence supporting AOP 332 is considered moderate. Biological plausibility is high for all six KERs in the pathway. The chemical reactivity of ROS with proteins is well established, and the functional consequences of oxidative modification of mitochondrial respiratory proteins for OXPHOS coupling are mechanistically well supported. The downstream module from decreased OXPHOS coupling through ATP depletion, reduced cell proliferation, and decreased growth is directly reused from OECD-endorsed AOP 263, contributing high biological plausibility and established quantitative relationships for this segment (OECD, 2022; Song and Villeneuve, 2021). Empirical support is high for the upstream ROS-to-oxidative-stress and oxidative-stress-to-protein-oxidation relationships, where multiple stressors across algae, fish, mollusks, and mammalian systems demonstrate concordant increases in oxidative stress markers and protein carbonylation or oxidized protein products. Empirical support for the protein oxidation-to-OXPHOS coupling transition (KER 3633) is rated moderate, as evidence from aging, hypoxia-reoxygenation, and metal exposure studies links oxidative mitochondrial proteome changes to altered bioenergetics, but controlled intervention experiments specifically targeting protein oxidation without confounding other oxidative damage processes are limited. Essentiality is rated moderate to high overall, with the strongest direct support for the AOP 263 OXPHOS and ATP segment. Quantitative understanding is highest for the AOP 263-derived downstream module and low to moderate for the protein oxidation-to-OXPHOS transition, where generalizable cross-taxa quantitative models are lacking. The main uncertainties are the causal versus correlational nature of the protein oxidation-OXPHOS relationship, given that lipid peroxidation and other oxidative processes often co-occur, and the variable capacity of proteasomal and chaperone systems to mitigate protein oxidation-related mitochondrial dysfunction. AOP 332 is most suitable for mechanistic interpretation and chemical prioritisation for oxidative stress-related growth impairment (OECD, 2018; Becker et al., 2015).

Domain of applicability:
The domain of applicability for AOP 332 is broad across aerobic eukaryotic organisms in which ROS generation, oxidative stress responses, protein oxidation, mitochondrial oxidative phosphorylation, ATP-dependent cell proliferation, and growth are biologically relevant. The AOP is most directly applicable to organisms or life stages in which growth depends substantially on mitochondrial ATP supply and cell proliferation. It is also applicable to cellular systems used to evaluate oxidative stress, mitochondrial dysfunction, ATP depletion, and proliferation outcomes.
The stressor domain includes direct oxidants, redox-cycling chemicals, metals, radiation, hypoxia-reoxygenation, temperature or salinity stress, and endogenous oxidative stress. Because the MIE is defined operationally as increased ROS rather than as a chemical-specific interaction, AOP 332 should be applied when evidence demonstrates increased ROS or oxidative stress and when downstream evidence supports protein oxidation and mitochondrial bioenergetic impairment. Important modifiers include antioxidant capacity, protein repair and degradation capacity, mitochondrial reserve capacity, temperature, oxygen availability, nutrient status, species metabolic rate, and growth stage.

Essentiality of the key events:
Essentiality is evaluated for the overall AOP based on whether preventing or modifying upstream KEs changes downstream KEs or the AO. The strongest direct essentiality evidence is available for the downstream AOP 263 module, where restoring mitochondrial coupling or ATP production can recover downstream bioenergetic and proliferative functions. Essentiality for protein oxidation is mechanistically plausible and supported by intervention and association evidence, but direct experiments showing that selective prevention of protein oxidation blocks all downstream events remain limited.
Key event | Essentiality | Rationale | Experimental manipulation evidence (KE knock-out / inhibition / rescue) | Uncertainties
Event 1115: Reactive oxygen species, increased | Moderate | ROS scavenging and antioxidant interventions often attenuate oxidative stress and protein oxidation in oxidative stress models (Schieber and Chandel, 2014; Sies et al., 2017). | Indirect (stop/attenuation): antioxidant and ROS-scavenger pre-treatment reduces oxidative stress and downstream damage across oxidative-stress models (Schieber and Chandel, 2014; Sies et al., 2017). No selective single-source ROS knock-out is available. | ROS also serve physiological signaling roles; increased ROS may not progress if antioxidant systems compensate.
Event 1392: Oxidative stress, increased | Moderate to high | Oxidative stress is required for widespread oxidative protein modification when oxidant production exceeds antioxidant and repair capacity. AOP 478 supports oxidative stress as a central KE downstream of radical generation (AOP-Wiki, 2026a). | Indirect: modulation of antioxidant capacity alters progression to oxidative macromolecular damage; oxidative stress is the curated hub KE in endorsed AOP 478 (AOP-Wiki, 2026a; Carrothers et al., 2025). | Different oxidative stress biomarkers may capture different aspects of redox imbalance.
Event 1767: Protein oxidation, increased | Moderate | Protein carbonylation and related oxidative modifications can impair enzyme activity, protein folding, degradation, and mitochondrial function (Dalle-Donne et al., 2006). Cadmium-induced protein carbonylation and actin glutathionylation in mussel hemocytes were reduced by oxidase/NOS inhibitors, supporting causal involvement of oxidative signaling (Canesi et al., 2010). | Direct (partial): cadmium-induced protein carbonylation and actin glutathionylation reduced by oxidase/NOS inhibitors in mussel hemocytes (Canesi et al., 2010); GSTA4 silencing raised mitochondrial protein carbonylation and target knockdown reduced respiration (Curtis et al., 2012). | Protein oxidation can be cause, consequence, or marker of cellular stress; selective intervention evidence is limited.
Event 1446: Coupling of OXPHOS, decreased | High | This KE is reused from AOP 263. Evidence from AOP 263 supports essentiality because uncoupler removal or restoration of mitochondrial coupling can recover mitochondrial membrane potential and ATP levels (AOP-Wiki, 2026b; OECD, 2022; Song and Villeneuve, 2021). | Direct (rescue): removal of uncouplers or restoration of coupling recovers mitochondrial membrane potential and ATP in the endorsed AOP 263 module (AOP-Wiki, 2026b; OECD, 2022; Song and Villeneuve, 2021). | Mild uncoupling can be adaptive and may reduce ROS generation depending on context.
Event 1771: ATP pool, decreased | Moderate | ATP depletion is associated with reduced proliferation and cytotoxicity in multiple systems and is a central KE in AOP 263 (AOP-Wiki, 2026b; OECD, 2022). | Indirect: ATP-restoration experiments reduce downstream injury/proliferation deficits; central KE in endorsed AOP 263 (Leist et al., 1997; Nicotera et al., 1998; OECD, 2022). | Cells may compensate via glycolysis or altered energy allocation.
Event 1821: Cell proliferation, decreased | Moderate | Growth is dependent on cell number and biomass accumulation; AOP 263 supports decreased cell proliferation as a direct link between bioenergetic impairment and growth reduction (AOP-Wiki, 2026b; Conlon and Raff, 1999; OECD, 2022). | Indirect: proliferation deficit links bioenergetic/genotoxic upstream to growth; reused from endorsed AOP 263 with KER 2205 (AOP-Wiki, 2026d; Conlon and Raff, 1999; OECD, 2022; Song and Villeneuve, 2021). | Growth can also be influenced by cell size, nutrient status, development, and cell death.
Event 1521: Growth, decreased (AO) | Not applicable (AO) | Growth is the adverse outcome and a regulatory-relevant endpoint across several OECD and ISO test systems; AOP 263 provides precedent for decreased growth as an AO downstream of mitochondrial bioenergetic impairment (OECD, 2022; Song and Villeneuve, 2021). | As the adverse outcome, essentiality is assessed for upstream KEs; AOP 263 provides precedent for decreased growth as an AO downstream of these modules (OECD, 2022; Song and Villeneuve, 2021). | Growth is integrative and can arise through multiple mechanisms.

Weight of evidence:
Evidence assessment is organized by KER. Calls follow OECD weight-of-evidence considerations for biological plausibility, empirical support, and quantitative understanding (OECD, 2018, 2021).
Biological plausibility of KERs
KER | Biological plausibility call | Rationale
Relationship 2009: ROS increase leads to oxidative stress increase | High | Oxidative stress reflects an imbalance between oxidants and antioxidant defenses; ROS are major cellular oxidants and primary drivers of redox imbalance (Schieber and Chandel, 2014; Sies et al., 2017). AOP 478 provides a curated context for oxidative stress downstream of radical generation (AOP-Wiki, 2026a).
Relationship 3632: oxidative stress increase leads to protein oxidation increase | High | ROS and related oxidants can modify protein side chains, thiols, metal centers, and prosthetic groups, producing carbonylated, glutathionylated, misfolded, or aggregated proteins (Dalle-Donne et al., 2006; Sies et al., 2017).
Relationship 3633: protein oxidation increase leads to decreased coupling of OXPHOS | Moderate to high | Mitochondrial OXPHOS depends on the integrity of electron transport complexes, ATP synthase, carrier proteins, and membrane-associated protein assemblies. Oxidative modification of these proteins can impair electron transfer, proton pumping, membrane potential, and ATP synthesis efficiency (Murphy, 2009; Nicholls and Ferguson, 2013; Sokolov et al., 2019).
Relationship 2203: decreased coupling of OXPHOS leads to decreased ATP pool | High | This relationship is reused from AOP 263. OXPHOS coupling is a major determinant of ATP production in aerobic eukaryotic cells; reduced coupling lowers ATP synthesis efficiency (AOP-Wiki, 2026b; OECD, 2022; Song and Villeneuve, 2021).
Relationship 2204: decreased ATP pool leads to decreased cell proliferation | High | This relationship is reused from AOP 263. Cell proliferation requires ATP for DNA replication, mitosis, biosynthesis, and maintenance of cellular processes; ATP depletion therefore plausibly reduces proliferation (AOP-Wiki, 2026b; Bonora et al., 2012; OECD, 2022).
Relationship 2205: decreased cell proliferation leads to decreased growth | High | This relationship is reused from AOP 263. Organismal, tissue, and population growth require accumulation of cells and biomass; sustained reduction in proliferation is therefore expected to reduce growth (AOP-Wiki, 2026b; Conlon and Raff, 1999; OECD, 2022).
Empirical support for KERs
KER | Empirical support call | Rationale | Inconsistencies or evidence gaps
Relationship 2009: ROS increase leads to oxidative stress increase | High | Multiple studies demonstrate concordance between ROS-producing stressors and oxidative stress biomarkers. Paraquat increased ROS and antioxidant enzyme responses in Chlorella vulgaris (Qian et al., 2009). In fish, infection-induced ROS coincided with antioxidant and inflammatory responses (Gao et al., 2022). | ROS is often transient and indirectly measured; oxidative stress endpoints differ across studies.
Relationship 3632: oxidative stress increase leads to protein oxidation increase | High | Oxidative stressors increase protein carbonyls or related protein oxidation endpoints. Cadmium and hydrogen peroxide increased protein carbonylation and redox modification in Chlamydomonas systems (Zaffagnini et al., 2012). Cadmium induced protein carbonylation and actin glutathionylation in mussel hemocytes (Canesi et al., 2010). Thermal stress in zebrafish increased protein carbonyls with antioxidant responses (Tseng et al., 2011). | Protein oxidation endpoints are heterogeneous; some studies measure total carbonyls whereas others identify specific oxidized proteins.
Relationship 3633: protein oxidation increase leads to decreased coupling of OXPHOS | Moderate | Evidence links oxidative protein damage or mitochondrial proteome modification with altered mitochondrial function. Age-associated oxidative changes in zebrafish were associated with changes in mitochondrial oxidative status and aconitase activity (Almaida-Pagán et al., 2014). Hypoxia-reoxygenation altered mitochondrial proteome and bioenergetics in Crassostrea gigas (Sokolov et al., 2019). | Many studies measure correlation rather than direct causation; protein oxidation may occur alongside lipid peroxidation or other mitochondrial damage.
Relationship 2203: decreased coupling of OXPHOS leads to decreased ATP pool | High | This relationship is supported by AOP 263 and by multiple studies of mitochondrial uncouplers and mitochondrial toxicants showing ATP depletion following reduced OXPHOS efficiency (AOP-Wiki, 2026b; OECD, 2022; Song and Villeneuve, 2021). | Cells may transiently compensate through glycolysis or substrate switching.
Relationship 2204: decreased ATP pool leads to decreased cell proliferation | Moderate to high | AOP 263 reports concordance between ATP depletion and decreased cell proliferation across biological systems. ATP content is widely used as a quantitative indicator of cell viability and proliferative capacity (AOP-Wiki, 2026b; Bonora et al., 2012; OECD, 2022). | ATP depletion may lead to either proliferation arrest or cell death depending on severity and duration.
Relationship 2205: decreased cell proliferation leads to decreased growth | Moderate | AOP 263 provides empirical support for this relationship and identifies growth as a biologically and regulatory relevant endpoint downstream of reduced cell proliferation (AOP-Wiki, 2026b; OECD, 2022; Song and Villeneuve, 2021). | Growth integrates many processes, and direct measurement of proliferation and organismal growth in the same study is less common.
Inconsistencies and uncertainties
The main uncertainty in AOP 332 is the causal versus correlational nature of the protein oxidation to decreased OXPHOS coupling relationship (KER 3633), because lipid peroxidation and other oxidative processes frequently co-occur and can independently impair mitochondrial function. Controlled intervention experiments that target protein oxidation without confounding other oxidative damage are limited, and the capacity of proteasomal and chaperone systems to mitigate protein-oxidation-related mitochondrial dysfunction varies across taxa and exposure conditions. As with the other AOPs in this network, ROS-mediated growth inhibition can also proceed through genotoxic, lipid peroxidation, and cell death branches, so the protein oxidation branch represented here captures only one mechanistic route. Finally, growth is a multifactorial apical endpoint, which limits quantitative prediction of organismal growth from upstream protein oxidation and bioenergetic events.

Known modulating factors:
Modulating factor | Influence or outcome | KER(s) involved
Antioxidant capacity | Higher antioxidant capacity can reduce oxidative stress and protein oxidation; low capacity can increase progression. | 2009, 3632
Protein repair/degradation capacity | Proteasomal and chaperone systems influence whether oxidized proteins are removed, refolded, or accumulate. | 3632, 3633
Mitochondrial reserve capacity | High reserve capacity may buffer the effect of oxidized mitochondrial proteins on ATP output. | 3633, 2203
Temperature and oxygen availability | Modify ROS production, mitochondrial activity, and oxidative protein damage, especially in aquatic ectotherms. | 2009, 3632, 3633
Life stage and growth rate | Rapidly growing systems may be more sensitive to ATP depletion and reduced proliferation. | 2204, 2205
Nutritional and metabolic state | Affects antioxidant defenses, substrate availability, glycolytic compensation, and growth. | Multiple

Quantitative considerations:
Quantitative understanding of AOP 332 is strongest for the downstream AOP 263 module and more limited for the protein oxidation to OXPHOS transition. Protein oxidation is measurable using protein carbonyl assays, redox proteomics, and targeted detection of oxidized mitochondrial proteins, but translation from the extent of protein oxidation to a quantitative decrement in OXPHOS coupling remains context-dependent.
KER | Quantitative understanding call | Rationale
Relationship 2009: ROS increase leads to oxidative stress increase | Low to moderate | ROS and oxidative stress biomarkers can be quantified, but ROS are short-lived and measurement is assay-dependent (Sies et al., 2017).
Relationship 3632: oxidative stress increase leads to protein oxidation increase | Moderate | Protein carbonyls and redox proteomics provide quantitative measures of protein oxidation, but response-response models linking oxidative stress magnitude to protein oxidation are not broadly generalizable (Dalle-Donne et al., 2006).
Relationship 3633: protein oxidation increase leads to decreased coupling of OXPHOS | Low to moderate | Specific oxidation of mitochondrial proteins can be linked to altered mitochondrial function in some systems, but predictive quantitative models are not yet established across taxa or stressors (Sokolov et al., 2019).
Relationship 2203: decreased coupling of OXPHOS leads to decreased ATP pool | High | AOP 263 includes quantitative understanding for OXPHOS coupling and ATP depletion, supported by bioenergetic theory and experimental response-response relationships (AOP-Wiki, 2026b; OECD, 2022; Song and Villeneuve, 2021).
Relationship 2204: decreased ATP pool leads to decreased cell proliferation | Moderate | ATP is often used as a quantitative indicator of cell status and proliferation, but thresholds vary by cell type and stress duration (Bonora et al., 2012; OECD, 2022).
Relationship 2205: decreased cell proliferation leads to decreased growth | Moderate | Quantitative relationships between proliferation and growth exist in developmental and tissue growth biology, but stressor-specific models for this AOP remain limited (Conlon and Raff, 1999; OECD, 2022).
BMD/POD-anchored concordance
The following benchmark-dose/point-of-departure (BMD/POD) concordance table anchors AOP 332 to quantitative cross-KE ordering, in line with Handbook section 4C. The multiomics point-of-departure (moPOD) dataset for gamma-irradiated Daphnia magna (Song et al., 2023) provides POD magnitudes for increased ROS, decreased ATP, decreased OXPHOS coupling, and cell death, demonstrating the expected upstream-to-downstream POD ordering (more sensitive PODs upstream). The moPOD is presented as POD magnitude evidence, not as a causal re-ordering of KEs. The Lemna minor EDR50 range provides a whole-pathway apical anchor in an aquatic primary producer.
Key event (functional category) | POD metric | POD value (mGy/h) | POD ordering | Source
KE 1115: ROS, increased (mROS) | moPOD (multiomics POD) | 0.4 | 1 (most sensitive) | Song et al., 2023
KE 1771: ATP pool, decreased | moPOD | 2.5 | 2 | Song et al., 2023
KE 1446: OXPHOS coupling, decreased (UPS/OXPHOS module) | moPOD | 42.3 | 3 | Song et al., 2023
KE 55: Cell injury/death (apoptosis) | moPOD | 42.3 | 3 (least sensitive) | Song et al., 2023
Upstream KE chain → growth (Lemna minor, gamma) | EDR50 (growth) | 31.5–54.8 (mGy/h) | whole-pathway apical | Xie et al., 2018, 2019, 2022

Potential applications:
AOP 332 can support mechanistic interpretation of growth impairment caused by oxidative stressors that produce protein oxidation and mitochondrial bioenergetic dysfunction. It is particularly useful for organizing evidence from assays measuring protein carbonyls, redox proteomics, mitochondrial respiration, mitochondrial membrane potential, ATP content, cell proliferation, and organismal growth. Because the downstream module is shared with AOP 263, the AOP can contribute to IATA and NAM-based screening strategies that use mitochondrial function, ATP status, and proliferation as early warning indicators for growth effects.
The AOP may also support chemical prioritization and grouping for stressors that induce ROS generation or oxidative stress and that show evidence for protein oxidation or mitochondrial impairment. Potential stressor classes include metals, redox-active organic chemicals, radiation, hypoxia-reoxygenation, and other environmental conditions that increase oxidative protein damage. The AOP should not be used as a stand-alone quantitative predictor of growth inhibition without additional empirical support, because the protein oxidation to OXPHOS transition remains less quantitatively resolved than the downstream AOP 263 module.

References:
Almaida-Pagán, P.F., Lucas-Sánchez, A., & Tocher, D.R. (2014). Changes in mitochondrial membrane composition and oxidative status during rapid growth, maturation and aging in zebrafish, Danio rerio. Biochimica et Biophysica Acta - Molecular and Cell Biology of Lipids, 1841(7), 1003-1011. https://doi.org/10.1016/j.bbalip.2014.04.004
AOP-Wiki. (2026a). AOP 478: Deposition of energy leading to occurrence of cataracts. Adverse Outcome Pathway Wiki. https://aopwiki.org/aops/478
AOP-Wiki. (2026b). AOP 263: Uncoupling of oxidative phosphorylation leading to growth inhibition via decreased cell proliferation. Adverse Outcome Pathway Wiki. https://aopwiki.org/aops/263
Ayala, A., Munoz, M.F., & Arguelles, S. (2014). Lipid peroxidation: Production, metabolism, and signaling mechanisms of malondialdehyde and 4-hydroxy-2-nonenal. Oxidative Medicine and Cellular Longevity, 2014, 360438. https://doi.org/10.1155/2014/360438
Barata, C., Varo, I., Navarro, J.C., Arun, S., & Porte, C. (2005). Antioxidant enzyme activities and lipid peroxidation in the freshwater cladoceran Daphnia magna exposed to redox cycling compounds. Comparative Biochemistry and Physiology Part C: Toxicology & Pharmacology, 140(2), 175-186. https://doi.org/10.1016/j.cca.2005.01.013
Bonora, M., Patergnani, S., Rimessi, A., De Marchi, E., Suski, J.M., Bononi, A., Giorgi, C., Marchi, S., Missiroli, S., Poletti, F., Wieckowski, M.R., & Pinton, P. (2012). ATP synthesis and storage. Purinergic Signaling, 8(3), 343-357. https://doi.org/10.1007/s11302-012-9305-8
Canesi, L., Ciacci, C., Betti, M., Lorusso, L.C., Marchi, B., Burattini, S., Falcieri, E., & Gallo, G. (2010). The role of signaling molecules on actin glutathionylation and protein carbonylation induced by cadmium in hemocytes of mussel Mytilus galloprovincialis. Journal of Experimental Biology, 213(3), 361-372. https://doi.org/10.1242/jeb.035550
Carvaillo, J.C., Barouki, R., Coumoul, X., & Audouze, K. (2019). Linking bisphenol S to adverse outcome pathways using a combined text mining and systems biology approach. Environmental Health Perspectives, 127(4), 047005. https://doi.org/10.1289/EHP4200
Conlon, I., & Raff, M. (1999). Size control in animal development. Cell, 96(2), 235-244. https://doi.org/10.1016/S0092-8674(00)80563-2
Curtis, J. M., Hahn, W. S., Stone, M. D., Inda, J. J., Droullard, D. J., Kuzmicic, J. P., Donoghue, M. A., Long, E. K., Armien, A. G., Lavandero, S., Arriaga, E., Griffin, T. J., & Bernlohr, D. A. (2012). Protein carbonylation and adipocyte mitochondrial function. Journal of Biological Chemistry, 287(39), 32967-32980. https://doi.org/10.1074/jbc.M112.400663
Dalle-Donne, I., Aldini, G., Carini, M., Colombo, R., Rossi, R., & Milzani, A. (2006). Protein carbonylation, cellular dysfunction, and disease progression. Journal of Cellular and Molecular Medicine, 10(2), 389-406. https://doi.org/10.1111/j.1582-4934.2006.tb00407.x
Gao, J., Liu, M., Guo, H., Zhu, K., Liu, B., Liu, B., & Zhang, D. (2022). ROS induced by Streptococcus agalactiae activate inflammatory responses via the TNF-alpha/NF-kappaB signaling pathway in golden pompano Trachinotus ovatus (Linnaeus, 1758). Antioxidants, 11(9), 1809. https://doi.org/10.3390/antiox11091809
Jornod, F., Jaylet, T., Blaha, L., Sarigiannis, D., Tamisier, L., & Audouze, K. (2022). AOP-helpFinder webserver: A tool for comprehensive analysis of the literature to support adverse outcome pathways development. Bioinformatics, 38(4), 1173-1175. https://doi.org/10.1093/bioinformatics/btab750
Murphy, M.P. (2009). How mitochondria produce reactive oxygen species. Biochemical Journal, 417(1), 1-13. https://doi.org/10.1042/BJ20081386
Nicholls, D.G., & Ferguson, S.J. (2013). Bioenergetics 4. Academic Press.
Nicotera, P., Leist, M., & Ferrando-May, E. (1998). Intracellular ATP, a switch in the decision between apoptosis and necrosis. Toxicology Letters, 102-103, 139-142. https://doi.org/10.1016/S0378-4274(98)00298-7
OECD. (2018). Users' handbook supplement to the guidance document for developing and assessing adverse outcome pathways. OECD Series on Adverse Outcome Pathways No. 1. OECD Publishing.
OECD. (2021). Guidance document for the scientific review of adverse outcome pathways. OECD Series on Testing and Assessment No. 344. OECD Publishing.
OECD. (2022). Uncoupling of oxidative phosphorylation leading to growth inhibition via decreased cell proliferation. OECD Series on Adverse Outcome Pathways No. 28. OECD Publishing. https://doi.org/10.1787/f20867c1-en
Qian, H., Chen, W., Sun, L., Jin, Y., Liu, W., & Fu, Z. (2009). Inhibitory effects of paraquat on photosynthesis and the response to oxidative stress in Chlorella vulgaris. Ecotoxicology, 18(5), 537-543. https://doi.org/10.1007/s10646-009-0311-8
Schieber, M., & Chandel, N.S. (2014). ROS function in redox signaling and oxidative stress. Current Biology, 24(10), R453-R462. https://doi.org/10.1016/j.cub.2014.03.034
Sies, H., Berndt, C., & Jones, D.P. (2017). Oxidative stress. Annual Review of Biochemistry, 86, 715-748. https://doi.org/10.1146/annurev-biochem-061516-045037
Sokolov, E.P., Markert, S., Hinzke, T., Hirschfeld, C., Becher, D., Ponsuksili, S., & Sokolova, I.M. (2019). Effects of hypoxia-reoxygenation stress on mitochondrial proteome and bioenergetics of the hypoxia-tolerant marine bivalve Crassostrea gigas. Journal of Proteomics, 194, 99-111. https://doi.org/10.1016/j.jprot.2018.12.009
Song, Y., & Villeneuve, D.L. (2021). AOP report: Uncoupling of oxidative phosphorylation leading to growth inhibition via decreased cell proliferation. Environmental Toxicology and Chemistry, 40(11), 2951-2963. https://doi.org/10.1002/etc.5197
Tseng, Y.C., Chen, R.D., Lucassen, M., Schmidt, M.M., Dringen, R., Abele, D., & Hwang, P.P. (2011). Exploring uncoupling proteins and antioxidant mechanisms under acute cold exposure in brains of fish. PLoS ONE, 6(3), e18180. https://doi.org/10.1371/journal.pone.0018180
Zaffagnini, M., Bedhomme, M., Groni, H., Marchand, C.H., Puppo, C., Gontero, B., Cassier-Chauvat, C., Decottignies, P., & Lemaire, S.D. (2012). Glutathionylation in the photosynthetic model organism Chlamydomonas reinhardtii: A proteomic survey. Molecular & Cellular Proteomics, 11(8), M111.014142. https://doi.org/10.1074/mcp.M111.014142